ModelSEED biochemistry: EC 6.2.1 (part 2 of 3)

307 reactions.

rxn10020 | fatty-acid--CoA ligase (anteiso-C17:1) | ATP + CoA + Fatty acid (Anteiso-C17:1) <=> PPi + AMP + Anteiso-C17:1 CoA | EC 6.2.1.3
rxn10021 | fatty-acid--CoA ligase (Iso-C17:1) | ATP + CoA + Fatty acid (Iso-C17:1) <=> PPi + AMP + Iso-C17:1 CoA | EC 6.2.1.3
rxn10404 | fatty-acid--CoA ligase (Iso-C14:0) | ATP + CoA + H+ + fa1 <=> PPi + AMP + Iso-C14:0 CoA | EC 6.2.1.3
rxn10405 | fatty-acid--CoA ligase (anteiso-C15:0) | ATP + CoA + H+ + fa4 <=> PPi + AMP + Anteiso-C15:0 CoA | EC 6.2.1.3
rxn10406 | fatty-acid--CoA ligase (Iso-C15:0) | ATP + CoA + H+ + fa3 <=> PPi + AMP + Iso-C15:0 CoA | EC 6.2.1.3
rxn10407 | fatty-acid--CoA ligase (Iso-C16:0) | ATP + CoA + H+ + fa6 <=> PPi + AMP + Iso-C16:0 CoA | EC 6.2.1.3
rxn10408 | fatty-acid--CoA ligase (anteiso-C17:0) | ATP + CoA + H+ + fa12 <=> PPi + AMP + Anteiso-C17:0 CoA | EC 6.2.1.3
rxn10409 | fatty-acid--CoA ligase (Iso-C17:0) | ATP + CoA + H+ + fa11 <=> PPi + AMP + Iso-C17:0 CoA | EC 6.2.1.3
rxn12282 | RXN-9644.c | ATP + CoA + Oleate <=> PPi + AMP + cis-octadec-9-enoyl-coa | EC 6.2.1.3; dG'0 -3.2 +/- 1.6 kcal/mol (dGPredictor); MetaCyc RXN-9644; also called acyl coa transferase (c18:1(c9))
rxn19057 | 2,3,4-saturated fatty acyl-CoA synthetase | ATP + CoA + CPD66-39 <=> PPi + AMP + Saturated-Fatty-Acyl-CoA | EC 6.2.1.3; MetaCyc ACYLCOASYN-RXN, RXN-19958
rxn19059 | 2,3,4-saturated fatty acyl-CoA synthetase | ATP + CoA + CPD66-39 <=> PPi + AMP + Saturated-Fatty-Acyl-CoA | EC 6.2.1.3; MetaCyc ACYLCOASYN-RXN, RXN-19958; obsolete duplicate of rxn19057
rxn19246 | 15-tetracosenoate-CoA ligase | ATP + CoA + Nervonic acid <=> PPi + AMP + Nervonoyl-CoA | EC 6.2.1.3; dG'0 -3.2 +/- 1.6 kcal/mol (dGPredictor); MetaCyc RXN-13290
rxn20045 | LINOLENOYL-RXN.c | PPi + AMP + alpha-Linolenoyl-CoA <=> ATP + CoA + Linolenate | EC 6.2.1.3; dG'0 3.2 +/- 1.6 kcal/mol (dGPredictor); MetaCyc LINOLENOYL-RXN; Rhea 44936, 44937, 44938, 44939
rxn23118 | 3-oxocholest-4-en-26-oate:CoA ligase | ATP + CoA + 3-oxocholest-4-en-26-oate <=> PPi + AMP + 3-oxocholest-4-en-26-oyl-CoA | EC 6.2.1.3, 6.2.1.42; dG'0 -2.8 +/- 0.4 kcal/mol (eQuilibrator); MetaCyc RXN-12702
rxn23149 | 3-[(3aS,4S,7aS)-7a-methyl-1,5-dioxo-octahydro-1H-inden-4-yl]propanoyl-CoA ligase | ATP + CoA + 3-[(3aS,4S,7aS)-7a-Methyl-1,5-dioxo-octahydro-1H-inden-4-yl]propanoate <=> PPi + AMP + 3-[(3aS,4S,7aS)-7a-methyl-1,5-dioxo-octahydro-1H-inden-4-yl]propanoyl-CoA | EC 6.2.1.3, 6.2.1.41; dG'0 -3.2 +/- 1.6 kcal/mol (dGPredictor); MetaCyc RXN-12746; Rhea 41640, 41641, 41642, 41643
rxn23286 | RXN-12978.c | ATP + CoA + Eicosapentaenoic acid <=> PPi + AMP + eicosapentaenoyl CoA | EC 6.2.1.3; dG'0 -3.2 +/- 1.6 kcal/mol (dGPredictor); MetaCyc RXN-12978
rxn24510 | acyl-coenzyme A ligase | ATP + CoA + Long-Chain-Fatty-Acids <=> PPi + AMP + H+ + Fatty-Acyl-CoA | EC 6.2.1.3; MetaCyc RXN-7904; also called ACS3; FAA1; LCFA synthetase; acyl coenzyme A synthetase; not balanced as written (MI:C:-12/H:-23|CI:1)
rxn24511 | acyl-coenzyme A ligase | ATP + CoA + Long-Chain-Fatty-Acids <=> PPi + AMP + H+ + Fatty-Acyl-CoA | EC 6.2.1.3; MetaCyc RXN-7904; also called ACS3; FAA1; LCFA synthetase; acyl coenzyme A synthetase; not balanced as written (MI:C:-12/H:-23|CI:1); obsolete duplicate of rxn24510, rxn24512, rxn24513, rxn24514
rxn24512 | acyl-coenzyme A ligase | ATP + CoA + Long-Chain-Fatty-Acids <=> PPi + AMP + H+ + Fatty-Acyl-CoA | EC 6.2.1.3; MetaCyc RXN-7904; also called ACS3; FAA1; LCFA synthetase; acyl coenzyme A synthetase; not balanced as written (MI:C:-12/H:-23|CI:1); obsolete duplicate of rxn24510, rxn24511, rxn24513, rxn24514
rxn24513 | acyl-coenzyme A ligase | ATP + CoA + Long-Chain-Fatty-Acids <=> PPi + AMP + H+ + Fatty-Acyl-CoA | EC 6.2.1.3; MetaCyc RXN-7904; also called ACS3; FAA1; LCFA synthetase; acyl coenzyme A synthetase; not balanced as written (MI:C:-12/H:-23|CI:1); obsolete duplicate of rxn24510, rxn24511, rxn24512, rxn24514
rxn24514 | acyl-coenzyme A ligase | ATP + CoA + Long-Chain-Fatty-Acids <=> PPi + AMP + H+ + Fatty-Acyl-CoA | EC 6.2.1.3; MetaCyc RXN-7904; also called ACS3; FAA1; LCFA synthetase; acyl coenzyme A synthetase; not balanced as written (MI:C:-12/H:-23|CI:1); obsolete duplicate of rxn24510, rxn24511, rxn24512, rxn24513
rxn25734 | RXN-9644.d | ATP + CoA + Oleate <=> PPi + AMP + cis-octadec-9-enoyl-coa | EC 6.2.1.3; dG'0 -3.2 +/- 1.6 kcal/mol (dGPredictor); MetaCyc RXN-9644; also called acyl coa transferase (c18:1(c9)); obsolete duplicate of rxn12282
rxn25762 | RXN-9673.c | ATP + CoA + Linoleate <=> PPi + AMP + Linoleoyl-CoA | EC 6.2.1.3; dG'0 -3.2 +/- 1.6 kcal/mol (dGPredictor); MetaCyc RXN-9673; Rhea 33651, 33652, 33653, 33654
rxn27677 | Acyl-activating enzyme | ATP + CoA + Fatty-Acids <=> PPi + AMP + ACYL-COA + Saturated-Fatty-Acyl-CoA | EC 6.2.1.3; also called Acyl-CoA synthetase; Fatty acid thiokinase (long-chain); Lignoceroyl-CoA synthetase; long-chain-fatty-acid--CoA ligase; not balanced as written (MI:C:25/H:36/N:7/O:17/P:3/R:1/S:1|CI:-5)
rxn28138 | lignoceroyl-CoA synthetase | ATP + CoA + 4 H+ + octanoate <=> PPi + AMP + capryloyl-CoA | EC 6.2.1.3; also called acyl-CoA synthetase; acyl-activating enzyme; fatty acid thiokinase (long-chain); long-chain-fatty-acid-CoA ligase
rxn28170 | RXN-11025.c | ATP + CoA + Fatty-Acids <=> PPi + AMP + Saturated-Fatty-Acyl-CoA | EC 6.2.1.3; not balanced as written (MI:C:3/H:5|CI:-1)
rxn30375 | acyl-coenzyme A ligase | ATP + CoA + Myristic acid <=> PPi + AMP + Myristoyl-CoA | EC 6.2.1.3; dG'0 -3.2 +/- 1.6 kcal/mol (dGPredictor); MetaCyc RXN-7904; BiGG FAA1_2, FACOAL140, FACOAL140p; Rhea 33619, 33620, 33621, 33622; also called ACS3; FAA1; LCFA synthetase; Long-chain-fatty-acid--CoA ligase 1; obsolete duplicate of rxn05736, rxn37327, rxn37331, rxn37336
rxn30377 | acyl-coenzyme A ligase | ATP + CoA + Palmitate <=> PPi + AMP + Palmitoyl-CoA | EC 6.2.1.3; dG'0 -3.2 +/- 1.6 kcal/mol (dGPredictor); KEGG R01280; MetaCyc RXN-7904, RXN-9623; BiGG FAA1_3, FAA3_1, FAA4_1, FACOAL160, FACOAL160p, FAT1_1; Rhea 30751, 30752, 30753, 30754; also called ACS3; FAA1; LCFA synthetase; Long-chain-fatty-acid--CoA ligase 1; obsolete duplicate of rxn00947, rxn31929, rxn31932, rxn37332, rxn37337
rxn31929 | acyl-coenzyme A ligase | ATP + CoA + Palmitate <=> PPi + AMP + Palmitoyl-CoA | EC 6.2.1.3; dG'0 -3.2 +/- 1.6 kcal/mol (dGPredictor); KEGG R01280; MetaCyc RXN-7904, RXN-9623; BiGG FAA1_3, FAA3_1, FAA4_1, FACOAL160, FACOAL160p, FAT1_1; Rhea 30751, 30752, 30753, 30754; also called ACS3; FAA1; LCFA synthetase; Long-chain-fatty-acid--CoA ligase 1; obsolete duplicate of rxn00947, rxn30377, rxn31932, rxn37332, rxn37337
rxn31932 | Palmitate:CoA ligase (AMP-forming) | ATP + CoA + Palmitate <=> PPi + AMP + Palmitoyl-CoA | EC 6.2.1.3; dG'0 -3.2 +/- 1.6 kcal/mol (dGPredictor); KEGG R01280; MetaCyc RXN-7904, RXN-9623; BiGG FAA1_3, FAA3_1, FAA4_1, FACOAL160, FACOAL160p, FAT1_1; Rhea 30751, 30752, 30753, 30754; also called ACS3; FAA1; LCFA synthetase; Long-chain-fatty-acid--CoA ligase 1; obsolete duplicate of rxn00947, rxn30377, rxn31929, rxn37332, rxn37337
rxn32436 | RXN-9644 | ATP + CoA + Oleate <=> PPi + AMP + Oleoyl-CoA | EC 6.2.1.3; dG'0 -3.2 +/- 1.6 kcal/mol (dGPredictor); Rhea 33607, 33608, 33609, 33610
rxn32438 | RXN-9644 | ATP + CoA + Oleate <=> PPi + AMP + Oleoyl-CoA | EC 6.2.1.3; dG'0 -3.2 +/- 1.6 kcal/mol (dGPredictor); Rhea 33607, 33608, 33609, 33610; obsolete duplicate of rxn32436, rxn32444, rxn32459
rxn32444 | RXN-9644 | ATP + CoA + Oleate <=> PPi + AMP + Oleoyl-CoA | EC 6.2.1.3; dG'0 -3.2 +/- 1.6 kcal/mol (dGPredictor); Rhea 33607, 33608, 33609, 33610; obsolete duplicate of rxn32436, rxn32438, rxn32459
rxn32459 | RXN-9644 | ATP + CoA + Oleate <=> PPi + AMP + Oleoyl-CoA | EC 6.2.1.3; dG'0 -3.2 +/- 1.6 kcal/mol (dGPredictor); Rhea 33607, 33608, 33609, 33610; obsolete duplicate of rxn32436, rxn32438, rxn32444
rxn33403 | RXN-9673 | ATP + CoA + Linoleate <=> PPi + AMP + Linoleoyl-CoA | EC 6.2.1.3; dG'0 -3.2 +/- 1.6 kcal/mol (dGPredictor); MetaCyc RXN-9673; Rhea 33651, 33652, 33653, 33654; obsolete duplicate of rxn25762, rxn33405, rxn33433
rxn33405 | RXN-9673 | ATP + CoA + Linoleate <=> PPi + AMP + Linoleoyl-CoA | EC 6.2.1.3; dG'0 -3.2 +/- 1.6 kcal/mol (dGPredictor); MetaCyc RXN-9673; Rhea 33651, 33652, 33653, 33654; obsolete duplicate of rxn25762, rxn33403, rxn33433
rxn33433 | RXN-9673 | ATP + CoA + Linoleate <=> PPi + AMP + Linoleoyl-CoA | EC 6.2.1.3; dG'0 -3.2 +/- 1.6 kcal/mol (dGPredictor); MetaCyc RXN-9673; Rhea 33651, 33652, 33653, 33654; obsolete duplicate of rxn25762, rxn33403, rxn33405
rxn33911 | Acyl-CoA Synthetase | ATP + CoA + Palmitate <=> PPi + AMP + C | EC 6.2.1.3; not balanced as written (CPDFORMERROR)
rxn33912 | Acyl-CoA Synthetase | PPi + AMP => ATP + CoA | EC 6.2.1.3; not balanced as written (MI:C:-21/H:-31/N:-7/O:-15/P:-3/S:-1|CI:3)
rxn33913 | Acyl-CoA Synthetase | ATP + CoA + hexadecenoate <=> PPi + AMP + C | EC 6.2.1.3; not balanced as written (CPDFORMERROR)
rxn33914 | Acyl-CoA Synthetase | ATP + CoA + Hexadecadienoic Acid <=> PPi + AMP + C | EC 6.2.1.3; not balanced as written (CPDFORMERROR)
rxn33915 | Acyl-CoA Synthetase | ATP + CoA + Hexadecatrienoic Acid <=> PPi + AMP + C | EC 6.2.1.3; not balanced as written (CPDFORMERROR)
rxn33916 | Acyl-CoA Synthetase | ATP + CoA + Hexadecatetraenoic Acid <=> PPi + AMP + C | EC 6.2.1.3; not balanced as written (CPDFORMERROR)
rxn33917 | Acyl-CoA Synthetase | ATP + CoA + ocdca <=> PPi + AMP + C | EC 6.2.1.3; not balanced as written (CPDFORMERROR)
rxn33918 | Acyl-CoA Synthetase | ATP + CoA + octadecenoate <=> PPi + AMP + C | EC 6.2.1.3; not balanced as written (CPDFORMERROR)
rxn33919 | Acyl-CoA Synthetase | ATP + CoA + Octadecadienoic Acid <=> PPi + AMP + C | EC 6.2.1.3; not balanced as written (CPDFORMERROR)
rxn33920 | Acyl-CoA Synthetase | ATP + CoA + Octadecatrienoic Acid <=> PPi + AMP + C | EC 6.2.1.3; not balanced as written (CPDFORMERROR)
rxn33921 | Acyl-CoA Synthetase | ATP + CoA + Stearidonic acid <=> PPi + AMP + C | EC 6.2.1.3; not balanced as written (CPDFORMERROR)
rxn37323 | acyl-coenzyme A ligase | ATP + CoA + Arachidic acid <=> PPi + AMP + Icosanoyl-CoA | EC 6.2.1.3; dG'0 -3.2 +/- 1.6 kcal/mol (dGPredictor); MetaCyc RXN-7904; Rhea 46208, 46209, 46210, 46211; also called ACS3; FAA1; LCFA synthetase; acyl coenzyme A synthetase
rxn37324 | acyl-coenzyme A ligase | ATP + CoA + Docosanoate <=> PPi + AMP + Behenoyl-CoA | EC 6.2.1.3; dG'0 -3.2 +/- 1.6 kcal/mol (dGPredictor); MetaCyc RXN-7904; Rhea 33635, 33636, 33637, 33638; also called ACS3; FAA1; LCFA synthetase; acyl coenzyme A synthetase
rxn37325 | acyl-coenzyme A ligase | ATP + CoA + Arachidic acid <=> PPi + AMP + Icosanoyl-CoA | EC 6.2.1.3; dG'0 -3.2 +/- 1.6 kcal/mol (dGPredictor); MetaCyc RXN-7904; Rhea 46208, 46209, 46210, 46211; also called ACS3; FAA1; LCFA synthetase; acyl coenzyme A synthetase; obsolete duplicate of rxn37323, rxn37329, rxn37334, rxn37339
rxn37326 | acyl-coenzyme A ligase | ATP + CoA + Docosanoate <=> PPi + AMP + Behenoyl-CoA | EC 6.2.1.3; dG'0 -3.2 +/- 1.6 kcal/mol (dGPredictor); MetaCyc RXN-7904; Rhea 33635, 33636, 33637, 33638; also called ACS3; FAA1; LCFA synthetase; acyl coenzyme A synthetase; obsolete duplicate of rxn37324, rxn37330, rxn37335, rxn37340
rxn37327 | acyl-coenzyme A ligase | ATP + CoA + Myristic acid <=> PPi + AMP + Myristoyl-CoA | EC 6.2.1.3; dG'0 -3.2 +/- 1.6 kcal/mol (dGPredictor); MetaCyc RXN-7904; BiGG FAA1_2, FACOAL140, FACOAL140p; Rhea 33619, 33620, 33621, 33622; also called ACS3; FAA1; LCFA synthetase; Long-chain-fatty-acid--CoA ligase 1; obsolete duplicate of rxn05736, rxn30375, rxn37331, rxn37336
rxn37328 | acyl-coenzyme A ligase | ATP + CoA + ocdca <=> PPi + AMP + strcoa | EC 6.2.1.3; dG'0 -3.2 +/- 1.6 kcal/mol (dGPredictor); MetaCyc RXN-16380, RXN-7904; BiGG FACOAL180; Rhea 33615, 33616, 33617, 33618; also called ACS3; FAA1; LCFA synthetase; acyl coa transferase (c18:0); obsolete duplicate of rxn09449, rxn37333, rxn37338, rxn37341
rxn37329 | acyl-coenzyme A ligase | ATP + CoA + Arachidic acid <=> PPi + AMP + Icosanoyl-CoA | EC 6.2.1.3; dG'0 -3.2 +/- 1.6 kcal/mol (dGPredictor); MetaCyc RXN-7904; Rhea 46208, 46209, 46210, 46211; also called ACS3; FAA1; LCFA synthetase; acyl coenzyme A synthetase; obsolete duplicate of rxn37323, rxn37325, rxn37334, rxn37339
rxn37330 | acyl-coenzyme A ligase | ATP + CoA + Docosanoate <=> PPi + AMP + Behenoyl-CoA | EC 6.2.1.3; dG'0 -3.2 +/- 1.6 kcal/mol (dGPredictor); MetaCyc RXN-7904; Rhea 33635, 33636, 33637, 33638; also called ACS3; FAA1; LCFA synthetase; acyl coenzyme A synthetase; obsolete duplicate of rxn37324, rxn37326, rxn37335, rxn37340
rxn37331 | acyl-coenzyme A ligase | ATP + CoA + Myristic acid <=> PPi + AMP + Myristoyl-CoA | EC 6.2.1.3; dG'0 -3.2 +/- 1.6 kcal/mol (dGPredictor); MetaCyc RXN-7904; BiGG FAA1_2, FACOAL140, FACOAL140p; Rhea 33619, 33620, 33621, 33622; also called ACS3; FAA1; LCFA synthetase; Long-chain-fatty-acid--CoA ligase 1; obsolete duplicate of rxn05736, rxn30375, rxn37327, rxn37336
rxn37332 | acyl-coenzyme A ligase | ATP + CoA + Palmitate <=> PPi + AMP + Palmitoyl-CoA | EC 6.2.1.3; dG'0 -3.2 +/- 1.6 kcal/mol (dGPredictor); KEGG R01280; MetaCyc RXN-7904, RXN-9623; BiGG FAA1_3, FAA3_1, FAA4_1, FACOAL160, FACOAL160p, FAT1_1; Rhea 30751, 30752, 30753, 30754; also called ACS3; FAA1; LCFA synthetase; Long-chain-fatty-acid--CoA ligase 1; obsolete duplicate of rxn00947, rxn30377, rxn31929, rxn31932, rxn37337
rxn37333 | acyl-coenzyme A ligase | ATP + CoA + ocdca <=> PPi + AMP + strcoa | EC 6.2.1.3; dG'0 -3.2 +/- 1.6 kcal/mol (dGPredictor); MetaCyc RXN-16380, RXN-7904; BiGG FACOAL180; Rhea 33615, 33616, 33617, 33618; also called ACS3; FAA1; LCFA synthetase; acyl coa transferase (c18:0); obsolete duplicate of rxn09449, rxn37328, rxn37338, rxn37341
rxn37334 | acyl-coenzyme A ligase | ATP + CoA + Arachidic acid <=> PPi + AMP + Icosanoyl-CoA | EC 6.2.1.3; dG'0 -3.2 +/- 1.6 kcal/mol (dGPredictor); MetaCyc RXN-7904; Rhea 46208, 46209, 46210, 46211; also called ACS3; FAA1; LCFA synthetase; acyl coenzyme A synthetase; obsolete duplicate of rxn37323, rxn37325, rxn37329, rxn37339
rxn37335 | acyl-coenzyme A ligase | ATP + CoA + Docosanoate <=> PPi + AMP + Behenoyl-CoA | EC 6.2.1.3; dG'0 -3.2 +/- 1.6 kcal/mol (dGPredictor); MetaCyc RXN-7904; Rhea 33635, 33636, 33637, 33638; also called ACS3; FAA1; LCFA synthetase; acyl coenzyme A synthetase; obsolete duplicate of rxn37324, rxn37326, rxn37330, rxn37340
rxn37336 | acyl-coenzyme A ligase | ATP + CoA + Myristic acid <=> PPi + AMP + Myristoyl-CoA | EC 6.2.1.3; dG'0 -3.2 +/- 1.6 kcal/mol (dGPredictor); MetaCyc RXN-7904; BiGG FAA1_2, FACOAL140, FACOAL140p; Rhea 33619, 33620, 33621, 33622; also called ACS3; FAA1; LCFA synthetase; Long-chain-fatty-acid--CoA ligase 1; obsolete duplicate of rxn05736, rxn30375, rxn37327, rxn37331
rxn37337 | acyl-coenzyme A ligase | ATP + CoA + Palmitate <=> PPi + AMP + Palmitoyl-CoA | EC 6.2.1.3; dG'0 -3.2 +/- 1.6 kcal/mol (dGPredictor); KEGG R01280; MetaCyc RXN-7904, RXN-9623; BiGG FAA1_3, FAA3_1, FAA4_1, FACOAL160, FACOAL160p, FAT1_1; Rhea 30751, 30752, 30753, 30754; also called ACS3; FAA1; LCFA synthetase; Long-chain-fatty-acid--CoA ligase 1; obsolete duplicate of rxn00947, rxn30377, rxn31929, rxn31932, rxn37332
rxn37338 | acyl-coenzyme A ligase | ATP + CoA + ocdca <=> PPi + AMP + strcoa | EC 6.2.1.3; dG'0 -3.2 +/- 1.6 kcal/mol (dGPredictor); MetaCyc RXN-16380, RXN-7904; BiGG FACOAL180; Rhea 33615, 33616, 33617, 33618; also called ACS3; FAA1; LCFA synthetase; acyl coa transferase (c18:0); obsolete duplicate of rxn09449, rxn37328, rxn37333, rxn37341
rxn37339 | acyl-coenzyme A ligase | ATP + CoA + Arachidic acid <=> PPi + AMP + Icosanoyl-CoA | EC 6.2.1.3; dG'0 -3.2 +/- 1.6 kcal/mol (dGPredictor); MetaCyc RXN-7904; Rhea 46208, 46209, 46210, 46211; also called ACS3; FAA1; LCFA synthetase; acyl coenzyme A synthetase; obsolete duplicate of rxn37323, rxn37325, rxn37329, rxn37334
rxn37340 | acyl-coenzyme A ligase | ATP + CoA + Docosanoate <=> PPi + AMP + Behenoyl-CoA | EC 6.2.1.3; dG'0 -3.2 +/- 1.6 kcal/mol (dGPredictor); MetaCyc RXN-7904; Rhea 33635, 33636, 33637, 33638; also called ACS3; FAA1; LCFA synthetase; acyl coenzyme A synthetase; obsolete duplicate of rxn37324, rxn37326, rxn37330, rxn37335
rxn37341 | acyl-coenzyme A ligase | ATP + CoA + ocdca <=> PPi + AMP + strcoa | EC 6.2.1.3; dG'0 -3.2 +/- 1.6 kcal/mol (dGPredictor); MetaCyc RXN-16380, RXN-7904; BiGG FACOAL180; Rhea 33615, 33616, 33617, 33618; also called ACS3; FAA1; LCFA synthetase; acyl coa transferase (c18:0); obsolete duplicate of rxn09449, rxn37328, rxn37333, rxn37338
rxn38975 | RXN-7904.c.chlamyexp.LINOLEIC_ACID_STEAROYL-COA | ATP + CoA + 4 H+ + Linoleate <=> PPi + AMP + strcoa | EC 6.2.1.3; not balanced as written (CI:-4)
rxn38976 | RXN-7904.c.chlamyexp.LINOLENIC_ACID_STEAROYL-COA | ATP + CoA + 6 H+ + Linolenate <=> PPi + AMP + strcoa | EC 6.2.1.3; not balanced as written (CI:-6)
rxn38977 | RXN-7904.c.chlamyexp.OLEATE-CPD_STEAROYL-COA | ATP + CoA + 2 H+ + Oleate <=> PPi + AMP + strcoa | EC 6.2.1.3; not balanced as written (CI:-2)
rxn38978 | RXN-7904.d.chlamyexp.LINOLEIC_ACID_STEAROYL-COA | ATP + CoA + 4 H+ + Linoleate <=> PPi + AMP + strcoa | EC 6.2.1.3; not balanced as written (CI:-4); obsolete duplicate of rxn38975
rxn38979 | RXN-7904.d.chlamyexp.LINOLENIC_ACID_STEAROYL-COA | ATP + CoA + 6 H+ + Linolenate <=> PPi + AMP + strcoa | EC 6.2.1.3; not balanced as written (CI:-6); obsolete duplicate of rxn38976
rxn38980 | RXN-7904.d.chlamyexp.OLEATE-CPD_STEAROYL-COA | ATP + CoA + 2 H+ + Oleate <=> PPi + AMP + strcoa | EC 6.2.1.3; not balanced as written (CI:-2); obsolete duplicate of rxn38977
rxn39077 | fatty-acid--CoA ligase (decanoate), peroxisomal | ATP + CoA + Decanoate <=> PPi + AMP + Decanoyl-CoA | EC 6.2.1.3; dG'0 -3.2 +/- 1.6 kcal/mol (dGPredictor); MetaCyc RXN-13614; BiGG FAA2_1, FACOAL100p; Rhea 33627, 33628, 33629, 33630; also called Long-chain-fatty-acid--CoA ligase 2; acyl coa transferase (c10:0); fatty-acid--CoA ligase (decanoate); obsolete duplicate of rxn09453
rxn39078 | fatty-acid--CoA ligase (dodecanoate), peroxisomal | ATP + CoA + ddca <=> PPi + AMP + Lauroyl-CoA | EC 6.2.1.3; dG'0 -3.2 +/- 1.6 kcal/mol (dGPredictor); MetaCyc RXN-16393; BiGG FAA1_1, FAA2_2, FACOAL120p; Rhea 33623, 33624, 33625, 33626; also called ACS3; FAA1; LCFA synthetase; Long-chain-fatty-acid--CoA ligase 1; obsolete duplicate of rxn09452
rxn39081 | fatty-acid--CoA ligase (octanoate), peroxisomal | ATP + CoA + octanoate <=> PPi + AMP + Octanoyl-CoA | EC 6.2.1.3; dG'0 -3.2 +/- 1.6 kcal/mol (dGPredictor); MetaCyc R223-RXN; BiGG FACOAL80, FACOAL80p; Rhea 33631, 33632, 33633, 33634; also called acyl coa transferase (c8:0); fatty-acid--CoA ligase (octanoate); octanoyl-CoA ligase; obsolete duplicate of rxn09444
rxn40564 | unnamed reaction | ATP + CoA + Very-long-chain-fatty-acids <=> PPi + AMP + VERY-LONG-CHAIN-FATTY-ACYL-COA | EC 6.2.1.3; MetaCyc RXN-16415
rxn00306 | Succinate:CoA ligase (GDP-forming) | CoA + Succinate + GTP <=> Phosphate + GDP + Succinyl-CoA | EC 6.2.1.4; dG'0 0.2 +/- 0.2 kcal/mol (openTECR); KEGG R00432; MetaCyc SUCCINATE--COA-LIGASE-GDP-FORMING-RXN; Rhea 22120, 22121, 22122, 22123; also called G-STK; P-enzyme; SCS; succinate thiokinase
rxn00520 | Succinate:CoA ligase (IDP-forming) | CoA + Succinate + ITP <=> Phosphate + Succinyl-CoA + IDP | EC 6.2.1.4; dG'0 -0.0 +/- 1.5 kcal/mol (dGPredictor); KEGG R00727; MetaCyc RXN-12511
rxn01732 | Itaconate:CoA ligase (GDP-forming) | CoA + GTP + Itaconate <=> Phosphate + GDP + Itaconyl-CoA | EC 6.2.1.4; dG'0 1.3 +/- 0.5 kcal/mol (eQuilibrator); KEGG R02405; MetaCyc RXN-8988
rxn01733 | Itaconate:CoA ligase (IDP-forming) | CoA + ITP + Itaconate <=> Phosphate + IDP + Itaconyl-CoA | EC 6.2.1.4; dG'0 0.3 +/- 0.5 kcal/mol (eQuilibrator); KEGG R02406
rxn27228 | SCS | CoA + Succinate + GTP <=> Phosphate + GDP + Succinyl-CoA | EC 6.2.1.4; dG'0 0.2 +/- 0.2 kcal/mol (openTECR); KEGG R00432; MetaCyc SUCCINATE--COA-LIGASE-GDP-FORMING-RXN; Rhea 22120, 22121, 22122, 22123; also called G-STK; P-enzyme; Succinate:CoA ligase (GDP-forming); succinate thiokinase; obsolete duplicate of rxn00306
rxn33785 | Succinate:CoA ligase (IDP-forming) | CoA + Succinate + ITP <=> Phosphate + Succinyl-CoA + IDP | EC 6.2.1.4; dG'0 -0.0 +/- 1.5 kcal/mol (dGPredictor); KEGG R00727; MetaCyc RXN-12511; obsolete duplicate of rxn00520
rxn33855 | Succinate--CoA Ligase (GDP Forming) | GDP + Succinyl-CoA => CoA + Succinate + GTP | EC 6.2.1.4; dG'0 -249.5 +/- 1.5 kcal/mol (dGPredictor); not balanced as written (MI:H:-1/O:-4/P:-1|CI:2)
rxn00285 | Succinate:CoA ligase (ADP-forming) | ATP + CoA + Succinate <=> ADP + Phosphate + Succinyl-CoA | EC 6.2.1.5; dG'0 0.8 +/- 0.0 kcal/mol (openTECR); KEGG R00405; MetaCyc SUCCCOASYN-RXN; BiGG LSC2, SUCOAS, SUCOAS1m, SUCOASm; Rhea 17661, 17662, 17663, 17664; also called A-SCS; A-STK (adenin nucleotide-linked succinate thiokinase); STK; Succinate thiokinase
rxn01731 | Itaconate:CoA ligase (ADP-forming) | ATP + CoA + Itaconate <=> ADP + Phosphate + Itaconyl-CoA | EC 6.2.1.5; dG'0 -0.5 +/- 0.4 kcal/mol (eQuilibrator); KEGG R02404; BiGG ITCOALm, LSC1; also called Itaconate--CoA ligase (ADP-forming); Succinyl-CoA ligase [ADP-forming] subunit alpha
rxn28991 | Succinate thiokinase | ATP + CoA + Succinate <=> ADP + Phosphate + Succinyl-CoA | EC 6.2.1.5; dG'0 0.8 +/- 0.0 kcal/mol (openTECR); KEGG R00405; MetaCyc SUCCCOASYN-RXN; BiGG LSC2, SUCOAS, SUCOAS1m, SUCOASm; Rhea 17661, 17662, 17663, 17664; also called A-SCS; A-STK (adenin nucleotide-linked succinate thiokinase); STK; Succinate--CoA ligase (ADP-forming); obsolete duplicate of rxn00285
rxn30152 | Succinyl-CoA ligase [ADP-forming] subunit alpha, mitochondrial | ATP + CoA + Itaconate <=> ADP + Phosphate + Itaconyl-CoA | EC 6.2.1.5; dG'0 -0.5 +/- 0.4 kcal/mol (eQuilibrator); KEGG R02404; BiGG ITCOALm, LSC1; also called Itaconate--CoA ligase (ADP-forming); Itaconate:CoA ligase (ADP-forming); Succinyl-CoA ligase [ADP-forming] subunit alpha; obsolete duplicate of rxn01731
rxn33854 | Succinate --CoA Ligase (ADP forming) | ADP + Succinyl-CoA => ATP + CoA + Succinate | EC 6.2.1.5; dG'0 -249.1 +/- 1.6 kcal/mol (dGPredictor); not balanced as written (MI:H:-1/O:-4/P:-1|CI:2)
rxn01730 | Glutarate:CoA ligase (ADP-forming) | ATP + CoA + Glutarate <=> ADP + Phosphate + Glutaryl-CoA | EC 6.2.1.6; dG'0 -0.3 +/- 1.5 kcal/mol (dGPredictor); KEGG R02402; MetaCyc GLUTARATE--COA-LIGASE-RXN; BiGG GLCOAS, GLUTCOAs; Rhea 14169, 14170, 14171, 14172; also called glutarate-CoA ligase; glutaryl coenzyme A synthetase; glutaryl-CoA synthetase
rxn02014 | Cholate:CoA ligase (AMP-forming) | ATP + CoA + Cholate <=> PPi + AMP + Choloyl-CoA | EC 6.2.1.7; dG'0 -3.2 +/- 1.6 kcal/mol (dGPredictor); KEGG R02794; MetaCyc CHOLATE--COA-LIGASE-RXN; Rhea 23532, 23533, 23534, 23535; also called 3alpha,7alpha,12alpha-trihydroxy-5beta-cholestanate-CoA ligase; 3alpha,7alpha,12alpha-trihydroxy-5beta-cholestanate:CoA ligase (AMP-forming); 3alpha,7alpha,12alpha-trihydroxy-5beta-cholestanoate-CoA ligase; 3alpha,7alpha,12alpha-trihydroxy-5beta-cholestanoate-CoA synthetase
rxn02794 | chenodeoxycholate:CoA ligase (AMP-forming) | ATP + CoA + Chenodiol <=> PPi + AMP + Chenodeoxycholoyl-CoA | EC 6.2.1.7; dG'0 -3.2 +/- 1.6 kcal/mol (dGPredictor); KEGG R08743; MetaCyc RXN-17398; Rhea 43764, 43765, 43766, 43767
rxn03145 | 3alpha,7alpha,12alpha-Trihydroxy-5beta-cholestanate:CoA ligase (AMP-forming) | ATP + CoA + 3alpha,7alpha,12alpha-Trihydroxy-5beta-cholestanate <=> PPi + AMP + 3alpha,7alpha,12alpha-Trihydroxy-5beta-cholestanoyl-CoA | EC 6.2.1.7; dG'0 -2.8 +/- 0.4 kcal/mol (eQuilibrator); KEGG R04580; also called (AMP-forming); 3alpha,7alpha,12alpha-Trihydroxy-5beta-cholestanate:CoA ligase
rxn14296 | 3alpha,7alpha,12alpha-trihydroxy-5beta-cholestanoate:CoA ligase (AMP-forming) | ATP + CoA + 3alpha,7alpha,12alpha-Trihydroxy-5beta-cholestanate <=> PPi + AMP + (25R)-3alpha,7alpha,12alpha-Trihydroxy-5beta-cholestan-26-oyl-CoA | EC 6.2.1.7; dG'0 -2.8 +/- 0.4 kcal/mol (eQuilibrator); KEGG R08733; MetaCyc 6.2.1.29-RXN; also called 3alpha,7alpha,12alpha-trihydroxy-5beta-cholestanate-CoA ligase; 3alpha,7alpha,12alpha-trihydroxy-5beta-cholestanate:CoA ligase (AMP-forming); 3alpha,7alpha,12alpha-trihydroxy-5beta-cholestanoate-CoA ligase; 3alpha,7alpha,12alpha-trihydroxy-5beta-cholestanoate-CoA synthetase
rxn15477 | 3alpha,7alpha,12alpha-Trihydroxy-5beta-cholestanate:CoA ligase (AMP-forming) | ATP + CoA + 3alpha,7alpha,12alpha-Trihydroxy-5beta-cholestanate <=> PPi + AMP + (25S)-3alpha,7alpha,12alpha-Trihydroxy-5beta-cholestan-26-oyl-CoA | EC 6.2.1.7; dG'0 -2.8 +/- 0.4 kcal/mol (eQuilibrator); KEGG R04580
rxn19000 | 3alpha,7alpha,12alpha-trihydroxy-5beta-cholestanoate-CoA synthetase | ATP + CoA + 3alpha,7alpha,12alpha-Trihydroxy-5beta-cholestanate <=> PPi + AMP + (25R)-3alpha,7alpha,12alpha-Trihydroxy-5beta-cholestan-26-oyl-CoA | EC 6.2.1.7; dG'0 -2.8 +/- 0.4 kcal/mol (eQuilibrator); KEGG R08733; MetaCyc 6.2.1.29-RXN; also called 3alpha,7alpha,12alpha-trihydroxy-5beta-cholestanate-CoA ligase; 3alpha,7alpha,12alpha-trihydroxy-5beta-cholestanate:CoA ligase (AMP-forming); 3alpha,7alpha,12alpha-trihydroxy-5beta-cholestanoate-CoA ligase; 3alpha,7alpha,12alpha-trihydroxy-5beta-cholestanoate:CoA ligase (AMP-forming); obsolete duplicate of rxn14296
rxn01135 | Oxalate:CoA ligase (AMP-forming) | ATP + CoA + Oxalate <=> PPi + AMP + Oxalyl-CoA | EC 6.2.1.8; KEGG R01558; MetaCyc OXALATE--COA-LIGASE-RXN; BiGG OXACOAL; Rhea 18293, 18294, 18295, 18296; also called oxalate-CoA ligase; oxalate-coa ligase; oxalyl coenzyme A synthetase; oxalyl-CoA synthetase
rxn00934 | (S)-Malate:CoA ligase (ADP-forming) | ATP + CoA + L-Malate <=> ADP + Phosphate + Malyl-CoA | EC 6.2.1.9; dG'0 -1.3 +/- 2.0 kcal/mol (dGPredictor); KEGG R01256; MetaCyc MALATE--COA-LIGASE-RXN; BiGG MALTK; Rhea 26193, 26194, 26195, 26196; also called malate thiokinase; malate-CoA ligase; malate:CoA ligase (ADP-forming); malyl coenzyme A synthetase
rxn05834 | Acid:CoA ligase (GDP-forming) | CoA + GTP + Acid <=> Phosphate + GDP + Acyl-CoA | EC 6.2.1.10; KEGG R00394; not balanced as written (CPDFORMERROR)
rxn19036 | carboxylic acid-CoA ligase (GDP-forming) | CoA + GTP + Carboxylates <=> Phosphate + GDP + H+ + ACYL-COA | EC 6.2.1.10; MetaCyc ACID--COA-LIGASE-GDP-FORMING-RXN; also called acyl coenzyme A synthetase (guanosine diphosphate forming); acyl-CoA synthetase (GDP-forming); carboxylic acid:CoA ligase (GDP-forming)